# AT3G29255, putative pentacyclic triterpene synthase 7 (Arabidopsis thaliana)

Lipid-related gene in the LIPID MAPS Proteome Database (LMP011211). Gene ID 3768995. UniProt Q9LS68.

Synonyms: MXO21.12
Alternate names: putative pentacyclic triterpene synthase 7
EC Number: 5.4.99.-
Similarity: Belongs to the terpene cyclase/mutase family. {ECO:0000305}.
Similarity: Contains 3 PFTB repeats. {ECO:0000305}.
BioCyc pathways: arabidiol biosynthesis; baruol biosynthesis; mangrove triterpenoid biosynthesis; marneral biosynthesis
GO function: intramolecular transferase activity (IEA)
Domains: Squalene cyclase; Terpene synthase, conserved site; Terpenoid cyclases/protein prenyltransferase alpha-alpha toroid